# Heterotrimeric G protein complex (GNAS-L, GNB2, GNG12)

Organism: Homo sapiens
Source: CORUM
Cell line: Sf9 cells
Purification: coimmunoprecipitation
Reference: PMID 25733868

GNAS is alternatively spliced, the variant in this complex is GNAS-L.

Subunits (3):
- GNAS (GNAS complex locus): Guanine nucleotide-binding protein G(s) subunit alpha isoforms short
- GNB2 (G protein subunit beta 2): Guanine nucleotide-binding protein G(I)/G(S)/G(T) subunit beta-2
- GNG12 (G protein subunit gamma 12): Guanine nucleotide-binding protein G(I)/G(S)/G(O) subunit gamma-12

Synonyms: GNAS-L-GNB2-GNG12 complex; G protein alpha-beta-gamma trimer; G-protein alpha(s)-L-beta2-gamma12 complex
Functions: heterotrimeric G-protein complex; signal transduction; regulation of G protein-coupled receptor signaling pathway
